Reaction catalysed:
- 3',5'-cyclic AMP + H2O + H(+) = 3',5'-cyclic IMP + NH4(+)
Rhea reactions: 3',5'-cyclic AMP + H2O + H(+) = 3',5'-cyclic IMP + NH4(+) (RHEA:22908)
Cofactors recorded on its proteins: Zn(2+) (1)

Swiss-Prot proteins (1 in 1 organisms):
- Leptospira interrogans serogroup Icterohaemorrhagiae serovar copenhageni (strain Fiocruz L1-130): add (Q72V44)

This is EC 3.5.4.46, cAMP deaminase.
Other names: cyclic adenylate deaminase
Class: Hydrolases (EC 3.-.-.-) > Acting on carbon-nitrogen bonds, other than peptide bonds (EC 3.5.-.-) > In cyclic amidines (EC 3.5.4.-)
Comments:
- The enzyme, isolated from the bacterium Leptospira interrogans, is specific for cAMP.
